SynGO synapse annotation of Capn1
GO-CAM causal activity model. Organism: Rattus norvegicus.
Rationale: Figure 1: Western blots of rat forebrain synaptic membranes indicated that the PSD-95 (DLG4) antibodies recognized a doublet band, at a molecular weight of about 95 kDa, under control conditions (Fig. 1). Purified calpain I (CAPN1, calpain 1, μ-calpain) treatment resulted in a decrease in native PSD-95 protein, and in the formation of two prominent truncation products, two doublet bands migrating at 50 and 36 kDa, respectively. This effect was completely blocked by calpain inhibitors, either calpain inhibitor III (100 μM) or leupeptin (100 μM). Figure 3; Effect of calcium treatment of frozen-thawed brain sections and NMDA treatment of organotypic hippocampal cultures on PSD-95. The proteolytic pattern was identical to that obtained with calpain I digestion of synaptic membranes, with clear identification of the 50 and 36 kDa bands. To further verify that calpains, but not other proteases, were responsible for the calcium-induced degradation of PSD-95, a series of protease inhibitors were added to the incubation buffer. Calcium-dependent degradation of PSD-95 was not affected by the serine protease inhibitor, aprotinin (50 μM), but was totally blocked by EGTA (2 mM) and two calpain inhibitors, calpain inhibitor III (100 μM) and leupeptin (100 μM). Thus, calcium-mediated PSD-95 degradation in frozen-thawed rat brain sections is due to calpain activation. Experimental description: "Fig. 1. PSD-95 degradation by calpain in rat forebrain synaptic membranes"
Gene products: Capn1

Annotated activities:
1. activity of Capn1 [cell fractionation, cell-based assay, immunodetection assay, pharmacological assay, qualitative western immunoblotting: PMID 10825658]
   part of: protein catabolic process at postsynapse [PMID 10825658]